EC 2.4.1.347: alpha,alpha-trehalose-phosphate synthase (ADP-forming)

Other names: ADP-glucose--glucose-phosphate glucosyltransferase
Class: Transferases (EC 2.-.-.-) > Glycosyltransferases (EC 2.4.-.-) > Hexosyltransferases (EC 2.4.1.-)
Reaction catalysed:
- ADP-alpha-D-glucose + D-glucose 6-phosphate = alpha,alpha-trehalose 6-phosphate + ADP + H(+)
Rhea reactions: ADP-alpha-D-glucose + D-glucose 6-phosphate = alpha,alpha-trehalose 6-phosphate + ADP + H(+) (RHEA:53880)
Comments:
- The enzyme has been reported from the yeast Saccharomyces cerevisiae and from mycobacteria.
- The enzyme from Mycobacterium tuberculosis can also use UDP-alpha-D-glucose, but the activity with ADP-alpha-D-glucose, which is considered the main substrate in vivo, is higher.
Pathways recorded on its proteins:
- Glycan biosynthesis; trehalose biosynthesis (16)

Swiss-Prot proteins (16 in 16 organisms):
- Mycobacterium avium (strain 104): otsA (A0QAK7)
- Mycobacterium bovis (strain ATCC BAA-935 / AF2122/97): otsA (Q7TWE1)
- Mycobacterium bovis (strain BCG / Pasteur 1173P2): otsA (A1KPH5)
- Mycobacterium leprae (strain TN): otsA (Q50167)
- Mycobacterium marinum (strain ATCC BAA-535 / M): otsA (B2HHY2)
- Mycobacterium sp. (strain JLS): otsA (A3Q6H9)
- Mycobacterium sp. (strain KMS): otsA (A1UM30)
- Mycobacterium sp. (strain MCS): otsA (Q1B321)
- Mycobacterium tuberculosis (strain ATCC 25177 / H37Ra): otsA (A5U8G5)
- Mycobacterium tuberculosis (strain ATCC 25618 / H37Rv): otsA (P9WN11)
- Mycobacterium tuberculosis (strain CDC 1551 / Oshkosh): otsA (P9WN10)
- Mycobacterium ulcerans (strain Agy99): otsA (A0PUT6)
- Mycolicibacterium gilvum (strain PYR-GCK) (Mycobacterium gilvum (strain PYR-GCK)): otsA (A4T7Q6)
- Mycolicibacterium paratuberculosis (strain ATCC BAA-968 / K-10) (Mycobacterium paratuberculosis): otsA (Q743L8)
- Mycolicibacterium smegmatis (strain ATCC 700084 / mc(2)155) (Mycobacterium smegmatis): otsA (A0R4M9)
- Mycolicibacterium vanbaalenii (strain DSM 7251 / JCM 13017 / BCRC 16820 / KCTC 9966 / NRRL B-24157 / PYR-1) (Mycobacterium vanbaalenii): otsA (A1TFL3)
